Complex: PML-SMAD2/3-SARA complex
Species: Homo sapiens
Database: CORUM
Description: PML is essential for the formation of a stable and functional SARA-SMAD2/3complex. PML may function as a bridging factor between SARA and SMAD2/3.
Functions: cytoplasm; transforming growth factor beta receptor signaling pathway
Disease: Promyelocytic leukaemia
Purification: anti tag coimmunoprecipitation
Reference: PMID 15356634

Subunits (4):
- ZFYVE9 (zinc finger FYVE-type containing 9): Zinc finger FYVE domain-containing protein 9
- SMAD3 (SMAD family member 3): Mothers against decapentaplegic homolog 3
- SMAD2 (SMAD family member 2): Mothers against decapentaplegic homolog 2
- PML (PML nuclear body scaffold): Protein PML
